Organism: Clostridium kluyveri (strain NBRC 12016)

Member: Bifunctional protein GlmU, gene glmU (CKR_0121), UniProt B9DY47, EC 2.7.7.23, 2.3.1.157
  alpha-D-glucosamine 1-phosphate + acetyl-CoA = N-acetyl-alpha-D-glucosamine 1-phosphate + CoA + H(+) [RHEA:13725]
  N-acetyl-alpha-D-glucosamine 1-phosphate + UTP + H(+) = UDP-N-acetyl-alpha-D-glucosamine + diphosphate [RHEA:13509]
  Cofactors: Mg(2+)
  Location: Cytoplasm
  Function: Catalyzes the last two sequential reactions in the de novo biosynthetic pathway for UDP-N-acetylglucosamine (UDP-GlcNAc). The C-terminal domain catalyzes the transfer of acetyl group from acetyl coenzyme A to glucosamine-1-phosphate (GlcN-1-P) to produce N-acetylglucosamine-1-phosphate (GlcNAc-1-P), which is converted into UDP-GlcNAc by the transfer of uridine 5-monophosphate (from uridine 5-triphosphate), a reaction catalyzed by the N-terminal domain.
  Evidence for the pathway: by sequence model

Pathway: LPS lipid A biosynthesis (bacterial outer membrane biogenesis) in Clostridium kluyveri (strain NBRC 12016).
